SNR17B (SGD:S000007441)
Organism: Saccharomyces cerevisiae S288C
Type: Gene Ontology causal activity model

Annotated activities:
- SNR17B has RNA binding [genetic interaction: PMID 7556076]
- SNR17B has RNA binding; input RDN37-2 [physical interaction: PMID 3327689]
- SNR17B has RNA binding; input RDN37-1 [physical interaction: PMID 3327689]
- SNR17B acts in endonucleolytic cleavage in ITS1 to separate SSU-rRNA from 5.8S rRNA and LSU-rRNA from tricistronic rRNA transcript (SSU-rRNA, 5.8S rRNA, LSU-rRNA) [genetic interaction: PMID 7556076]
- SNR17B acts in endonucleolytic cleavage in 5'-ETS of tricistronic rRNA transcript (SSU-rRNA, 5.8S rRNA, LSU-rRNA) [genetic interaction: PMID 7556076]
- SNR17B acts in endonucleolytic cleavage to generate mature 5'-end of SSU-rRNA from (SSU-rRNA, 5.8S rRNA, LSU-rRNA) [genetic interaction: PMID 7556076]
- SNR17B has rRNA binding [mutant phenotype: PMID 7556076]
Other statements:
- SNR17B (located in nucleolus) [direct assay: PMID 8455623]
- SNR17B (part of 90S preribosome) [direct assay: PMID 15231838]
- SNR17B (part of box C/D methylation guide snoRNP complex) [physical interaction: PMID 10733567]
- SNR17B (part of small-subunit processome) [direct assay: PMID 12068309]
- endonucleolytic cleavage in 5'-ETS of tricistronic rRNA transcript (SSU-rRNA, 5.8S rRNA, LSU-rRNA)
- endonucleolytic cleavage in ITS1 to separate SSU-rRNA from 5.8S rRNA and LSU-rRNA from tricistronic rRNA transcript (SSU-rRNA, 5.8S rRNA, LSU-rRNA)
- endonucleolytic cleavage to generate mature 5'-end of SSU-rRNA from (SSU-rRNA, 5.8S rRNA, LSU-rRNA)